Ctps2 (MGI:MGI:1933185)
GO-CAM causal activity model. Organism: Mus musculus.

Other statements:
- Ctps2 (located in mitochondrion) [high throughput direct assay: PMID 18614015]